MNXR147637: HMR 9561

Reaction: hexadecanoate + all-trans-retinol + H(+) = all-trans-retinyl hexadecanoate + H2O
Mass and charge balanced.
Compounds:
- hexadecanoate (MNXM108; chebi:7896), C16H31O2, charge -1, SMILES CCCCCCCCCCCCCCCC(=O)[O-]
- all-trans-retinol (MNXM1363773; chebi:17336), C20H30O, charge 0, SMILES CC1=C(/C=C/C(C)=C/C=C/C(C)=C/CO)C(C)(C)CCC1
- H(+) (MNXM1; mnx:PROTON), H, charge 1, SMILES [H+]
- all-trans-retinyl hexadecanoate (MNXM1137721; chebi:17616), C36H60O2, charge 0, SMILES CCCCCCCCCCCCCCCC(=O)OC/C=C(C)/C=C/C=C(C)/C=C/C1=C(C)CCCC1(C)C
- H2O (WATER; mnx:WATER), H2O, charge 0, SMILES [H]O[H]
EC numbers: 3.1.1.-; 3.1.1.1 (carboxylesterase); 3.1.1.21 (Deleted entry)

The same reaction in each source database:
- BiGG HMR_9561 (HMR 9561): Hexadecanoate (n-C16:0) + All-trans-Retinol = H2O H2O + Retinyl Palmitate
- KEGG R02368 (retinyl-palmitate palmitohydrolase): Retinyl palmitate + H2O <=> Retinol + Hexadecanoic acid
- MetaCyc 3.1.1.64-RXN (all-trans-retinyl-palmitate hydrolase; all-trans-retinyl-palmitate acylhydrolase): all-trans-retinyl palmitate + H2O => all-trans-retinol + palmitate + H+
- Rhea 13933: all-trans-retinyl hexadecanoate + H2O = all-trans-retinol + hexadecanoate + H(+)
- ModelSEED rxn01702 (retinyl-palmitate palmitohydrolase; R02368; Retinyl-palmitate palmitohydrolase; all-trans-retinyl-palmitate acylhydrolase; all-trans-retinyl-palmitate hydrolase): H2O + Retinol palmitate = H+ + Palmitate + Retinol
- VMH HMR_9561: Water + Retinyl Palmitate => Hexadecanoate (n-C16:0) + retinol
- VMH RETPALMPH: Water + Retinyl Palmitate => h + Hexadecanoate (n-C16:0) + retinol
